K+:H+ antiporter
KEGG ortholog K26735
Symbol: KEA4_5_6, TMCO3, ybaL

Functional classification
* KEGG Orthology (KO) > Brite Hierarchies > Protein families: signaling and cellular processes > Transporters
* Transporters > Other transporters > Electrochemical potential-driven transporters

Genes in model organisms
* Homo sapiens (human): SLC9D1
* Mus musculus (house mouse): Slc9d1
* Arabidopsis thaliana (thale cress): KEA4, KEA6, KEA5
* Escherichia coli K-12 MG1655: ybaL
* Rattus norvegicus (rat): Slc9d1
* Danio rerio (zebrafish): slc9d1
* Oryza sativa japonica (Japanese rice): 4331483, 4341306

Cross-references
* COG: COG0475
* GO: 0015386
* TC: 2.A.37.1

References
* Wang Y et al. Golgi-localized cation/proton exchangers regulate ionic homeostasis and skotomorphogenesis in Arabidopsis. Plant Cell Environ 42:673-687 (2019) doi:10.1111/pce.13452
* Chen P et al. Mutations in the TMCO3 Gene are Associated with Cornea Guttata and Anterior Polar Cataract. Sci Rep 6:31021 (2016) doi:10.1038/srep31021
* Uebe R et al. The MagA protein of Magnetospirilla is not involved in bacterial magnetite biomineralization. J Bacteriol 194:1018-23 (2012) doi:10.1128/JB.06356-11
